MNXR182998: reaction in the MetaNetX namespace

Reaction: UDP + (Gal)1(GalNAc)1(GlcNAc)1(Ser/Thr)1 = UDP-N-acetyl-alpha-D-glucosamine + Peptide beta-D-galactosyl-(1->3)-N-acetyl-alpha-D-galactosaminyl-L-serine
Not balanced or not checked.
Compounds:
- UDP (MNXM1102128; chebi:58223), C9H11N2O12P2, charge -3, SMILES O=C1C=CN([C@@H]2O[C@H](COP(=O)([O-])OP(=O)([O-])[O-])[C@@H](O)[C@H]2O)C(=O)N1
- (Gal)1(GalNAc)1(GlcNAc)1(Ser/Thr)1 (MNXM173989; seedM:cpd21521)
- UDP-N-acetyl-alpha-D-glucosamine (MNXM1104529; chebi:57705), C17H25N3O17P2, charge -2, SMILES CC(=O)N[C@H]1[C@@H](OP(=O)([O-])OP(=O)([O-])OC[C@H]2O[C@@H](N3C=CC(=O)NC3=O)[C@H](O)[C@@H]2O)O[C@H](CO)[C@@H](O)[C@@H]1O
- Peptide beta-D-galactosyl-(1->3)-N-acetyl-alpha-D-galactosaminyl-L-serine (MNXM730671; keggC:C04776), C18H29N3O13*2, charge 0, SMILES [*]NC(=O)[C@H](CO[C@H]1O[C@H](CO)[C@H](O)[C@H](O[C@@H]2O[C@H](CO)[C@H](O)[C@H](O)[C@H]2O)[C@H]1NC(C)=O)NC([*])=O

The same reaction in each source database:
- ModelSEED rxn39525: UDP-N-acetylglucosamine + D-Galactosyl-3-(N-acetyl-beta-D-galactosaminyl)-L-serine = UDP + (Gal)1(GalNAc)1(GlcNAc)1(Ser/Thr)1
